Organism: Homo sapiens

Regulation collected from pathway and interaction resources:
- CREB1 (Cyclic AMP-responsive element-binding protein 1) activates [this gene product] [SPIKE; PMID 20864035]
- FOXP3 (Forkhead box protein P3) regulates transcription of [this gene product] [HTRIdb; PMID 20554955]

Intercellular roles and location: cell surface, extracellular, intracellular, plasma membrane, plasma membrane transmembrane, receptor, transmembrane, transporter

Target: SLC39A10
Identifier: Q9ULF5
Protein name: Zinc transporter ZIP10